Organism: Homo sapiens

Regulation collected from pathway and interaction resources:
1. [this gene product] ([this gene product]) acts on [this gene product] [Baccin2019, BioGRID, Cellinker, DIP, HINT, HPRD, IntAct, Lit-BM-17, connectomeDB2020; PMID 17823505, 9845526, 32589946, 22902367, 22927415, 21982860, 22547693, 23758976, 28515320, 10617658, 11544254]
2. NECTIN3 (Nectin-3) acts on [this gene product] [Baccin2019, CellCall, CellChatDB, CellPhoneDB, DIP, HINT, HPRD, IntAct, KEGG, Lit-BM-17, Wang, connectomeDB2020; PMID 17823505, 23027581, 11544254, 22902367, 21982860, 23758976, 33961781, 12011057, 26186194]
3. AFDN (Afadin) acts on [this gene product] [CellTalkDB, Cellinker, DOMINO, Fantom5, HINT, HPRD, Lit-BM-17, PDZBase, Ramilowski2015, SPIKE, STRING, Wang, connectomeDB2020, iTALK; PMID 10225955, 10733589, 11544254, 15811349, 23750010, 1, 10617658]
4. CD226 (CD226 antigen) acts on [this gene product] [Baccin2019, CellPhoneDB, HINT, HPRD, Lit-BM-17, connectomeDB2020; PMID 15039383, 24440149, 30759143, 12913096, 21982860, 15536144, 15607800]
5. TIGIT (T-cell immunoreceptor with Ig and ITIM domains) acts on [this gene product] [CellPhoneDB, HINT, IntAct, Lit-BM-17, connectomeDB2020; PMID 1313846, 19815499, 24987108, 21982860, 27978489, 28515320]
6. CD96 (T-cell surface protein tactile) acts on [this gene product] [Baccin2019; PMID 29721390]
7. SRC (Proto-oncogene tyrosine-protein kinase Src) acts on [this gene product] [SIGNOR, phosphoELM; PMID 10962558]
8. Signalling regulators without a cited paper, each acts on [this gene product]: VTN [EMBRACE]
9. CREB1 (Cyclic AMP-responsive element-binding protein 1) induces transcription of [this gene product] [ExTRI, NTNU.Curated, Pavlidis2021; PMID 16250013]
10. JUN (Transcription factor Jun) induces transcription of [this gene product] [ExTRI, NTNU.Curated, Pavlidis2021; PMID 16250013]
11. SP1 (Transcription factor Sp1) induces transcription of [this gene product] [Pavlidis2021, ReMap, DoRothEA confidence D; PMID 16250013]
12. SP3 (Transcription factor Sp3) induces transcription of [this gene product] [Pavlidis2021; PMID 16250013]
13. Phosphorylation at Tyr505 by SRC [KEA, SIGNOR; PMID 10962558]
14. Binding partners, no direction known: ATP5MF [HPRD, SPIKE; PMID 16169070]; MDFI [HPRD, HuRI, IntAct, SPIKE; PMID 16189514, 25416956, 16713569]; PICK1 [HINT, HPRD; PMID 15811349, 33961781]

Intercellular roles and location: adherens junction, adhesion, cell adhesion, cell surface, cell surface ligand, extracellular, intracellular, ligand, plasma membrane, plasma membrane transmembrane, receptor, transmembrane, transmembrane predicted

Target: NECTIN2
Identifier: Q92692
Protein name: Nectin-2